BDP1+BRF1+BRF2+TBP
Organism: Homo sapiens
Identifier: complex of A6H8Y1_P20226_Q92994_Q9HAW0

Regulation collected from pathway and interaction resources:
GTF3A (Transcription factor IIIA) activates BDP1+BRF1+BRF2+TBP [SIGNOR; PMID 8907699]

Intercellular roles and location: intracellular